urate degradation to allantoin I (PWY-5691)

Organism: Pseudomonas aeruginosa PAO1
Source: PAMDB

Proteins:
HsiC3 uricase PuuD (hsiC3, PA2366)

Metabolites:
2-oxo-4-hydroxy-4-carboxy-5-ureidoimidazoline; H+; (S)-(+)-allantoin; CO2; H2O; oxygen; urate; 5-hydroxyisourate; hydrogen+peroxide